GPR26 (G protein-coupled receptor 26)
Signalling relations curated in SPIKE. Organism: Homo sapiens.

Member of: Rhodopsin-alpha (family)